Hrh4: innate immunity interactions
Curated in InnateDB. Organism: Mus musculus.

Hrh4 interacts with Irf8 (physical association; Hrh4 dna). chromatin immunoprecipitation array, macrophage, ascites, PMID 21731497